Eucalyptol
Bombyx mori, Comparative Toxicogenomics Database, MeSH D000077591

Effects on cell and tissue processes:
- Eucalyptol results in increased response to odorant, in Arthropod Antennae (PMID 10667991)
